kaempferol-3-O-rutinoside
organism not stated, Comparative Toxicogenomics Database, MeSH C492687

Kaempferol-3-O-rutinoside results in increased activity of protein:
- PPARA, PPARG (PMID 28476711)

Kaempferol-3-O-rutinoside binds to protein:
- CREB1 (PMID 40819643)
